Organism: Homo sapiens
Assembly: Heterodimer

Components:
- CAPZB (F-actin-capping protein subunit beta, UniProt P47756), 1 copy
- CAPZA1 (F-actin-capping protein subunit alpha-1, UniProt P52907), 1 copy

Reactome: R-HSA-8982308
Evidence: physical interaction evidence used in manual assertion (ECO:0000353); intact:EBI-20910400
References: PMID 37228182, PMID 25207437

Complex: F-actin capping protein complex, CAPZA1 variant
Complex Portal accession: CPX-8695

Caps the barbed end of the actin filament in a Ca(2+)-independent manner thereby blocking the exchange of subunits at these ends. The complex is an essential component for the reconstitution of movement powered by actin polymerization and is important for actin assembly and cell motility.

Properties: Mushroom-shaped, where the mushroom head binds the barbed end flattening the conformation of the complex, as the distal ends of the head movie upwards toward the barbed end, and resulting in the reorientation of two long, pseudo-symmetric helices of CAPZA1 (Glu-221 to Arg-259) and CAPZB (His-209 to Leu-243) that run along the barbed-end interface.

Gene Ontology: F-actin capping protein complex (GO:0008290); actin cytoskeleton (GO:0015629); barbed-end actin filament capping (GO:0051016); actin filament binding (GO:0051015)